Discovery the Mechanism of Qingdi Mixture for Radiation‐Induced Lung Injury Based on Network Pharmacology, Clinical Retrospective Analysis and Experimental Validation
Discovery the Mechanism of Qingdi Mixture for Radiation‐Induced Lung Injury Based on Network Pharmacology, Clinical Retrospective Analysis and Experimental Validation. Haoran Liu, et al. Thorac Cancer. 2025 Oct;16(19). PMC12512200, F6

The C‐T‐P (components–targets–pathways) network

Possible Homo sapiens genes, matched automatically to the figure's text: SCN5A, BBC3, CYP3A4, E2F1, ERBB3, RB1, SREBF1, CAT, IRF1, PPARA, MPO, SERPINE1, ALOX12, AHR, CDKN2A, CHEK2, MMP9, IL4, CHUK, MYC, MMP3, GSR, HTR3A, CCL2, CXCL10, BCL2L1, IFNG, ABCB1, PRKCD, MAPK14, TNF, AKT1, HTR2A, TGFB1, FOSL1, IL2, VEGFA, CASP3, EGFR, SOD1, SPP1, CDKN1A, PIK3CG, CYCS, XIAP, STAT3, RELA, XDH, PRKCA, NFE2L2, TP53, NOS2, MMP2, IGF2, FOS, IGFBP3, MMP1, BAX, AR, SLC6A4, FASN, HTR2C, RAF1, TOP1, IL6, IL1B, RUNX2, PIM1, ERBB2, TRPV1, PLCG2, IL10, GJA1, PDE10A, BCL2, IL1A, PCNA, ODC1, ESR2, PRKCB, PTEN, HIF1A, PGR, MB, MDM2, PTGS2, NOS3, KCNMA1, HSF1, ESR1, CD40LG, TOP2A, MAOB, CDK2, NFKBIA, JUN, CD44, EGF, CDK1, ACP3, PLAT, KDR, POR, PLAU, SELE, SLC6A2, CXCL2, CRP, MCL1, PPARD
Possible Mus musculus genes, matched automatically to the figure's text: Scn5a, Bbc3, E2f1, Erbb3, Rb1, Srebf1, Cat, Irf1, Ppara, Mpo, Serpine1, Alox12, Ahr, Cdkn2a, Chek2, Mmp9, Il4, Chuk, Myc, Mmp3, Gsr, Htr3a, Ccl2, Cxcl10, Bcl2l1, Ifng, Prkcd, Mapk14, Tnf, Akt1, Htr2a, Tgfb1, Fosl1, Il2, Atf2, Vegfa, Casp3, Egfr, Sod1, Spp1, Cdkn1a, Pik3cg, Cycs, Xiap, Stat3, Rela, Xdh, Prkca, Nfe2l2, Nos2, Mmp2, Igf2, Fos, Igfbp3, Bax, Ar, Slc6a4, Fasn, Htr2c, Raf1, Top1, Il6, Il1b, Runx2, Pim1, Erbb2, Trpv1, Plcg2, Il10, Gja1, Pde10a, Bcl2, Il1a, Pcna, Odc1, Esr2, Prkcb, Pten, Hif1a, Pgr, Mb, Mdm2, Ptgs2, Nos3, Kcnma1, Hsf1, Esr1, Cd40lg, Top2a, Maob, Cdk2, Nfkbia, Jun, Cd44, Egf, Cdk1, Acp3, Plat, Kdr, Por, Plau, Sele, Slc6a2, Cxcl2, Crp, Mcl1, Ppard
